Reaction: Hydroxyheme I <=> Heme A + H2O
KEGG reaction R12683

Equation
Hydroxyheme I <=> Heme A + H2O

Compounds
- H2O (C00001, H2O)
- Heme A (C15670, C49H56FeN4O6)
- Hydroxyheme I (C22329)

Enzymes
- heme a synthase (EC 1.17.99.9)

Comment
- spontaneous
- the last step of three-step reaction (see R07412, R12681+R12682+R12683)
